Organism: Drosophila melanogaster

Components:
Vta1 (UniProt Q9W0B3)
Vps4 (UniProt Q9Y162)

EC: 3.6.4.6
Rhea reactions: RHEA:13065
Evidence: biological system reconstruction evidence based on inference from background scientific knowledge used in manual assertion (ECO:0005547)
References: PMID 35563080, PMID 20059450, PMID 25486452

Complex: VPS4-VTA1 compex
Complex Portal accession: CPX-2462
Also called: Vps4-Vta1 ATPase complex

The ESCRT machinery, consisting of ESCRT-0 (CPX-2452), -I (CPX-2457/CPX-2460), -II (CPX-2458), -III (CPX-2459) and -IV (VPS4-VTA1 complex, this complex) has been implicated in membrane scission steps, transforming a single, continuous bilayer into two distinct bilayers, either from within the neck of a vesicle budding away from the cytoplasm or from within a membrane tubule, while segregating cargo throughout the process. ESCRT-0 binds to and clusters ubiquitinated cargo for delivery into multivesicular bodies, and recruits clathrin, ubiquitin ligases, and deubiquitinating enzymes. ESCRT-0 recruits ESCRT-I which engages ESCRT-II to nucleate ESCRT-III polymerization. VPS4-VTA1 complex, also known as ESCRT-IV, disassembles ESCRT-III to recycle its subunits. The ESCRT-III complex facilitates changes in membrane architecture by oligomerizing to form spiral, filament-like tubules, accumulation of which is associated with membrane constriction and fission. Disassembly of ESCRT-III by VPS4-VTA1 may be a required step for fission.

Gene Ontology: ESCRT IV complex (GO:1990621); multivesicular body assembly (GO:0036258); protein transport to vacuole involved in ubiquitin-dependent protein catabolic process via the multivesicular body sorting pathway (GO:0043328); membrane fission (GO:0090148); ATP hydrolysis activity (GO:0016887); ATP binding (GO:0005524)